CASP8AP2: innate immunity interactions
Curated in InnateDB. Organism: Homo sapiens.

CASP8AP2 physically interacts with Mx1 (physical interaction). two hybrid, PMID 11716541